Phosducin-like protein (gene PDCL, UniProt Q13371, HMDBP08504, locus 9q12-q13); also called PHLP

Organism: Homo sapiens
General function: Involved in response to stimulus

Associated metabolites
Guanosine triphosphate

References
PMID 15489334, PMID 18669648, PMID 17081983, PMID 19413330, PMID 11230166, PMID 10095058, PMID 15585822